ModelSEED biochemistry: reactions without an EC number (Primary Database) (part 7 of 108)

21104 reactions.

H+ + monomethyl proline + Demethylated-methyl-acceptors <=> L-Proline + Methylated-methyl-acceptors
  N-methylproline demethylase, rxn20731; MetaCyc R502-RXN; not balanced as written (CI:-1)
H2O + Thiocyanate <=> H+ + H2S + Cyanate
  R521-RXN.c, rxn20733; MetaCyc R521-RXN
H+ + Tetrachloromethane <=> Cl- + Chloroform
  R525-RXN.c, rxn20734; MetaCyc R525-RXN; not balanced as written (CI:-2)
H+ + Chloroform <=> Cl- + Dichloromethane
  R526-RXN.c, rxn20735; MetaCyc R526-RXN; not balanced as written (CI:-2)
Cl- + Methyl chloride => H+ + Dichloromethane
  R527-RXN.c, rxn20736; MetaCyc R527-RXN; not balanced as written (CI:-2)
5-Oxo-1,2-campholide => H+ + 2-Oxo-delta3-4,5,5-trimethylcyclopentenylacetate
  R544-RXN.c, rxn20740; KEGG R10022; MetaCyc R544-RXN, RXN-13044; Rhea 20237, 20238, 20239, 20240, 33923, 33924
H+ + delta2,5-3,4,4-trimethylpimelyl-CoA => 5-hydroxy-3,4,4-trimethyl-delta2-pimelyl-CoA-delta-lactone
  R547-RXN.c, rxn20743; MetaCyc R547-RXN
4,4a-dihydroxy-dihydro-dibenzo-p-dioxin => 2,2',3-Trihydroxydiphenylether
  R603-RXN.c, rxn20766; MetaCyc R603-RXN
FAD + 2 H+ + 2 e- <=> FADH2
  REDUCEDFAD-RXN.c, rxn20770; MetaCyc REDUCEDFAD-RXN; not balanced as written (MI:R:-2|CI:-2)
2 e- + FeS-Proteins <=> FeS-Proteins-Reduced
  REDUCEDFE-S-RXN.c, rxn20771; MetaCyc REDUCEDFE-S-RXN; not balanced as written (CPDFORMERROR)
2 H+ + Reduced-flavodoxins + Ribonucleoside-Triphosphates <=> H2O + Deoxy-Ribonucleoside-Triphosphates + Oxidized-flavodoxins
  RIBONUCLEOSIDE-TRIP-REDUCT-RXN.c, rxn20783; MetaCyc RIBONUCLEOSIDE-TRIP-REDUCT-RXN; not balanced as written (CI:-2)
7,8-H2pterin-6-ylmethyl-l-(4-aminophenyl)-1-deoxy-D-ribitol 5'-phosphate => 3 H+ + 7,8-H2pterin-6-yl-methyl-4-(beta-D-ribofuranosyl)aminobenzene 5'-phosphate
  RXN-10010.c, rxn20801; MetaCyc RXN-10010; not balanced as written (MI:C:2/H:3|CI:-3)
H2O + 7,8-H2pterin-6-ylmethyl-l-(4-aminophenyl)-1-deoxy-D-ribitol 5'-phosphate => Phosphate + 7,8-H2pterin-6-ylmethyl-l-(4-aminophenyl)-1-deoxy-D-ribitol
  RXN-10011.c, rxn20802; dG'0 -3.6 +/- 0.3 kcal/mol (eQuilibrator); MetaCyc RXN-10011
ATP + 7,8-H2pterin-6-ylmethyl-l-(4-aminophenyl)-1-deoxy-5-[1-alpha -D- ribofuranosyl 5-phosphate]-D-ribitol <=> AMP + 7,8-H2pterin-6-ylmethyl-l-(4-aminophenyl)-1-deoxy-5-[1-alpha -D- ribofuranosyl triphosphate]-D-ribitol
  RXN-10013.c, rxn20804; dG'0 -0.5 +/- 1.6 kcal/mol (dGPredictor); MetaCyc RXN-10013
(S)-2-Hydroxyglutarate + 7,8-H2pterin-6-ylmethyl-l-(4-aminophenyl)-1-deoxy-5-[1-alpha -D- ribofuranosyl triphosphate]-D-ribitol <=> PPi + demethylated 7,8-dihydromethanopterin
  RXN-10014.c, rxn20805; MetaCyc RXN-10014; not balanced as written (MI:C:-2/H:-6)
4-5-dihydroxy-2-3-pentanedione => (2R,4S)-2-methyl-2,4-dihydroxydihydrofuran-3-one
  RXN-10015.c, rxn20806; dG'0 -5.1 +/- 0.4 kcal/mol (eQuilibrator); MetaCyc RXN-10015; Rhea 35155, 35156, 35157, 35158
4-5-dihydroxy-2-3-pentanedione => (2S,4S)-2-methyl-2,4-dihydroxydihydrofuran-3-one
  RXN-10016.c, rxn20807; dG'0 -5.1 +/- 0.4 kcal/mol (eQuilibrator); MetaCyc RXN-10016
(2R,4S)-2-methyl-2,3,3,4-tetrahydroxytetrahydrofuran => H2O + (2R,4S)-2-methyl-2,4-dihydroxydihydrofuran-3-one
  RXN-10017.c, rxn20808; MetaCyc RXN-10017; Rhea 35159, 35160, 35161, 35162
(2S,4S)-2-methyl-2,3,3,4-tetrahydroxytetrahydrofuran => H2O + (2S,4S)-2-methyl-2,4-dihydroxydihydrofuran-3-one
  RXN-10018.c, rxn20809; MetaCyc RXN-10018
(2S,4S)-2-methyl-2,3,3,4-tetrahydroxytetrahydrofuran + tetrahydroxoborate => 2 H2O + AI-2
  RXN-10019.c, rxn20810; MetaCyc RXN-10019
2 S-Adenosyl-L-methionine + demethylated 7,8-dihydromethanopterin <=> 2 S-Adenosyl-homocysteine + 7,8-Dihydromethanopterin
  RXN-10028.c, rxn20815; MetaCyc RXN-10028; not balanced as written (CI:-2)
7,8-Dihydromethanopterin + 2 Donor-H2 <=> 2 H+ + H4MPT + 2 Acceptor
  RXN-10029.c, rxn20816; MetaCyc RXN-10029; not balanced as written (CPDFORMERROR)
NH3 + H+ + 5-Dehydroquinate => 4 H2O + ABEE
  RXN-10033.c, rxn20819; MetaCyc RXN-10033; not balanced as written (CI:-2)
enolaldehyde <=> 2-Oxopropanal
  RXN-10054.c, rxn20828; dG'0 0.0 +/- 0.0 kcal/mol (eQuilibrator); MetaCyc RXN-10054
Pyruvate + Formaldehyde + H+ => CO2 + Acetol
  hydroxyacetone synthase, rxn20837; dG'0 -10.8 +/- 1.3 kcal/mol (Group contribution); MetaCyc RXN-10065
H+ + 5-phosphomevalonate => H2O + CO2 + Isopentenyl phosphate
  phosphomevalonate decarboxylase, rxn20838; MetaCyc RXN-10067
O2 + 2 H+ + FADH2 + 2,4,6-Trichlorophenol => H2O + FAD + Cl- + 2,6-Dichlorohydroquinone
  RXN-10074.c, rxn20840; MetaCyc RXN-10074; not balanced as written (CI:-2)
O2 + H+ + FADH2 + 2,6-Dichlorohydroquinone => H2O + FAD + Cl- + 6-Chlorohydroxyquinol
  RXN-10076.c, rxn20841; MetaCyc RXN-10076; not balanced as written (CI:-2)
H2O + 5-chlorocarbonyl-4-hydroxy-penta-2,4-dienate => 2 H+ + Cl- + Maleylacetate
  RXN-10077.c, rxn20842; MetaCyc RXN-10077; Rhea 56628, 56629, 56630, 56631
NADH + O2 + H+ + 2,4-Dichlorotoluene => NAD + 2,4-dichlorotoluene dihydrodiol
  RXN-10090.c, rxn20848; MetaCyc RXN-10090
NADH + O2 + H+ + 2,5-dichlorotoluene => NAD + 2,5-dichlorotoluene dihydrodiol
  RXN-10091.c, rxn20849; MetaCyc RXN-10091
NADH + O2 + H+ + 3,4-dichlorotoluene => NAD + 3,4-dichloro-6-methyl-cis-1,2-dihydro-1,2-dihydroxycyclohexa-3,5-diene
  RXN-10092.c, rxn20850; MetaCyc RXN-10092
NAD + 2,4-dichlorotoluene dihydrodiol => NADH + H+ + 4,6-Dichloro-3-methylcatechol
  RXN-10093.c, rxn20851; MetaCyc RXN-10093
NAD + 2,5-dichlorotoluene dihydrodiol => NADH + H+ + 3,6-dichloro-4-methylcatechol
  RXN-10094.c, rxn20852; MetaCyc RXN-10094
NAD + 3,4-dichloro-6-methyl-cis-1,2-dihydro-1,2-dihydroxycyclohexa-3,5-diene => NADH + H+ + 3,4-dichloro-6-methylcatechol
  RXN-10095.c, rxn20853; MetaCyc RXN-10095
O2 + 3,6-dichloro-4-methylcatechol => 2 H+ + 2,5-dichloro-3-methyl-muconate
  RXN-10097.c, rxn20854; MetaCyc RXN-10097
O2 + 3,4-dichloro-6-methylcatechol => 2 H+ + 2,3-dichloro-5-methyl-muconate
  RXN-10098.c, rxn20855; MetaCyc RXN-10098
H+ + 2,5-dichloro-3-methyl-muconate <=> 2,5-dichloro-3-methyl-muconolactone
  RXN-10102.c, rxn20856; MetaCyc RXN-10102
2,3-dichloro-5-methyl-muconate <=> Cl- + 5-chloro-2-methyl-dienelactone
  RXN-10103.c, rxn20857; MetaCyc RXN-10103
H2O + 5-chloro-2-methyl-dienelactone => H+ + 5-chloro-2-methyl-maleylacetate
  RXN-10104.c, rxn20858; MetaCyc RXN-10104
2,5-dichloro-3-methyl-muconolactone <=> H+ + Cl- + 2-chloro-3-methyl-dienelactone
  RXN-10105.c, rxn20859; MetaCyc RXN-10105
H+ + 2-chloro-3-methyl-maleylacetate => H2O + 2-chloro-3-methyl-dienelactone
  RXN-10108.c, rxn20860; MetaCyc RXN-10108
2,5-dichloro-4-methyl-muconolactone => H+ + 2,5-dichloro-3-methyl-muconate
  RXN-10109.c, rxn20861; MetaCyc RXN-10109
O2 + 3-chloro-5-fluorocatechol => 2 H+ + 2-chloro-4-fluoromuconate
  RXN-10119.c, rxn20868; MetaCyc RXN-10119
O2 + 3-chloro-6-fluorocatechol => 2 H+ + 4-chloro-2-fluoromuconate
  RXN-10120.c, rxn20869; MetaCyc RXN-10120
H+ + 2-chloro-4-fluoromuconate => 2-chloro-4-fluoromuconolactone
  RXN-10123.c, rxn20871; MetaCyc RXN-10123
3-phosphoadenylylsulfate + Quercetin 3,4',7-trissulfate => Adenosine 3-5-bisphosphate + H+ + quercetin 3, 7, 3', 4'-tetrasulfate
  RXN-10131.c, rxn20876; MetaCyc RXN-10131
3-phosphoadenylylsulfate + Quercetin 3,3',7-trissulfate => Adenosine 3-5-bisphosphate + H+ + quercetin 3, 7, 3', 4'-tetrasulfate
  RXN-10132.c, rxn20877; MetaCyc RXN-10132
Adenosine 3-5-bisphosphate + H+ + 3' methylquercetin 3-sulphate => 3-phosphoadenylylsulfate + Isorhamnetin
  RXN-10138.c, rxn20880; MetaCyc RXN-10138
Alkanes <=> Secondary-Alcohols
  RXN-1022.c, rxn20883; MetaCyc RXN-1022; not balanced as written (MI:C:2/H:3/O:1/R:1)
Alkanes <=> Secondary-Alcohols
  RXN-1022.r, rxn20884; MetaCyc RXN-1022; not balanced as written (MI:C:2/H:3/O:1/R:1); obsolete duplicate of rxn20883
Secondary-Alcohols <=> 2 H+ + LONG-CHAIN-KETONE
  RXN-1023.c, rxn20885; MetaCyc RXN-1023; not balanced as written (CI:2)
3-phosphoadenylylsulfate + 3' methylquercetin 3-sulphate <=> Adenosine 3-5-bisphosphate + H+ + isorhamnetin 3, 4'-bisulphate
  RXN-10244.c, rxn20886; MetaCyc RXN-10244
2-hydroxy-5-chloromuconate <=> 2-oxopent-5-chloro-3-enoate
  RXN-10245.c, rxn20887; MetaCyc RXN-10245
H+ + 2-oxopent-5-chloro-3-enoate => CO2 + 2-oxo-5-chloro-4-pentenoate
  2-oxopent-5-chloro-3-enoate decarboxylase, rxn20888; MetaCyc RXN-10246
Malonyl-CoA + Fatty-Acyl-CoA <=> CoA + CO2 + VERY-LONG-CHAIN-FATTY-ACYL-COA
  fatty acid elongation, rxn20890; MetaCyc RXN-1026; not balanced as written (MI:C:20/H:43/O:-1|CI:1)
H2O + 2-oxo-5-chloro-4-pentenoate <=> 5-chloro-4-hydroxy-2-oxopentanoate
  2-oxo-5-chloro-4-pentenoate hydratase, rxn20891; dG'0 -0.6 +/- 0.4 kcal/mol (eQuilibrator); MetaCyc RXN-10381
H+ + (3Z)-2-oxohex-3-enedioate => CO2 + 2-keto-4-pentenoate
  RXN-10382.c, rxn20892; MetaCyc RXN-10382
O2 + 3-Chlorocatechol => H+ + 5-chlorocarbonyl-2-hydroxy-penta-2,4-dienate
  RXN-10419.c, rxn20893; MetaCyc RXN-10419
H2O + 5-chlorocarbonyl-2-hydroxy-penta-2,4-dienate => 2 H+ + Cl- + 2-Hydroxymuconate
  RXN-10420.c, rxn20894; MetaCyc RXN-10420
NADH + H+ + 5-chloro-3,4-dihydroxybenzoate => NAD + 1-carboxy-3-chloro-4,5-dihydroxycyclohexa-2,6-diene
  RXN-10423.c, rxn20897; MetaCyc RXN-10423
NADH + Cl- + Protocatechuate => NAD + 1-carboxy-3-chloro-3,4-dihydroxycyclohexa-1,5-diene
  RXN-10424.c, rxn20898; MetaCyc RXN-10424; not balanced as written (CI:-2)
6-chloro-2-hydroxy-4-carboxymuconate-6-semialdehyde <=> H+ + Cl- + 2-Pyrone-4,6-dicarboxylate
  RXN-10426.c, rxn20900; MetaCyc RXN-10426
3,4-dichlorobenzoate-cis-4,5-diol <=> H+ + Cl- + 5-chloro-3,4-dihydroxybenzoate
  RXN-10428.c, rxn20902; MetaCyc RXN-10428
O2 + 2 H+ + SALC => H2O + Gentisate
  salicylate 5-hydroxylase, rxn20919; MetaCyc RXN-10446; not balanced as written (CI:-2)
H+ + Cl- + 3-Hydroxybenzoate => H2O + 3-chlorobenzoate
  RXN-10448.c, rxn20921; MetaCyc RXN-10448
H2O + Jasmonic-Acids <=> 2 H+ + 12-Hydroxyjasmonates
  RXN-10450.c, rxn20923; dG'0 2.0 +/- 0.4 kcal/mol (eQuilibrator); MetaCyc RXN-10450; not balanced as written (CI:2)
H2O + Jasmonate <=> 2 H+ + 11-Hydroxyjasmonates
  RXN-10452.c, rxn20925; dG'0 1.5 +/- 0.4 kcal/mol (eQuilibrator); MetaCyc RXN-10452; not balanced as written (CI:2)
(-)-Jasmonoyl-L-isoleucine <=> (+)-7-iso-JA-L-Ile
  RXN-10454.c, rxn20927; dG'0 0.0 +/- 0.0 kcal/mol (eQuilibrator); MetaCyc RXN-10454
H2O + Thyroglobulin-triiodothyronines <=> T3 + Unspecified-Degradation-Products
  RXN-10474.c, rxn20948; MetaCyc RXN-10474; not balanced as written (CPDFORMERROR)
H2O + Thyroglobulin-triiodothyronines <=> T3 + Unspecified-Degradation-Products
  RXN-10474.l, rxn20949; MetaCyc RXN-10474; not balanced as written (CPDFORMERROR); obsolete duplicate of rxn20948
H2O + Thyroglobulin-L-thyroxines <=> 3,3',5,5'-tetraiodo-L-thyronine + Unspecified-Degradation-Products
  RXN-10477.c, rxn20950; MetaCyc RXN-10477; not balanced as written (CPDFORMERROR)
H2O + Thyroglobulin-L-thyroxines <=> 3,3',5,5'-tetraiodo-L-thyronine + Unspecified-Degradation-Products
  RXN-10477.l, rxn20951; MetaCyc RXN-10477; not balanced as written (CPDFORMERROR); obsolete duplicate of rxn20950
Farnesyldiphosphate => PPi + 2 H+ + CPD-11391
  RXN-10597.c, rxn20953; MetaCyc RXN-10597; not balanced as written (CI:2)
Farnesyldiphosphate => PPi + beta-patchoulene
  RXN-10601.c, rxn20956; MetaCyc RXN-10601; also called beta-patchoulene synthase
Farnesyldiphosphate <=> PPi + gamma-patchoulene
  RXN-10602.c, rxn20957; MetaCyc RXN-10602; also called gamma-patchoulene synthase
Farnesyldiphosphate <=> PPi + alpha-patchoulene
  RXN-10603.c, rxn20958; MetaCyc RXN-10603; also called alpha-patchoulene synthase
3,3',5,5'-tetraiodo-L-thyronine => TA4
  RXN-10610.c, rxn20969; MetaCyc RXN-10610; not balanced as written (MI:C:-1/H:-4/N:-1|CI:-1)
T3 => 3,3',5-triiodothyroacetate
  RXN-10611.c, rxn20970; MetaCyc RXN-10611; not balanced as written (MI:C:-1/H:-4/N:-1|CI:-1)
3-iodothyronamine => 3,3',5,5'-tetraiodo-L-thyronine
  RXN-10612.c, rxn20971; MetaCyc RXN-10612; not balanced as written (MI:C:-1/H:4/I:-3/O:-2|CI:1)
T0AM => T3
  RXN-10613.c, rxn20972; MetaCyc RXN-10613; not balanced as written (MI:C:-1/H:4/I:-3/O:-2|CI:1)
Chorismate + Inosine + UNKNOWN <=> Futalosine
  RXN-10621.c, rxn20983; MetaCyc RXN-10621; not balanced as written (CPDFORMERROR)
Cyclic de-hypoxanthine futalosine <=> 1,4-Dihydroxy-6-naphthoate + UNKNOWN
  RXN-10622.c, rxn20984; MetaCyc RXN-10622; not balanced as written (CPDFORMERROR)
Glucose-1-phosphate <=> beta-D-Glucose 1-phosphate
  RXN-10639.c, rxn20993; dG'0 0.7 +/- 0.0 kcal/mol (openTECR); MetaCyc RXN-10639
2 O2 + Presilphiperfolan-8beta-ol => Botrydial
  RXN-10641.c, rxn20996; MetaCyc RXN-10641; not balanced as written (MI:C:2)
Rhodopin + Acceptor <=> 1'-Hydroxy-gamma-carotene + Donor-H2
  RXN-10644.c, rxn20997; MetaCyc RXN-10644; not balanced as written (CPDFORMERROR)
H2O + 1'-Hydroxy-gamma-carotene <=> 4 H+ + plectaniaxanthin
  RXN-10645.c, rxn20998; MetaCyc RXN-10645; not balanced as written (CI:4)
H2O + plectaniaxanthin <=> 2 H+ + Myxol
  RXN-10646.c, rxn20999; dG'0 -0.2 +/- 0.5 kcal/mol (eQuilibrator); MetaCyc RXN-10646; not balanced as written (CI:2)
L-Fucose + Myxol <=> H2O + myxol-2' fucoside
  RXN-10647.c, rxn21000; dG'0 2.5 +/- 0.6 kcal/mol (eQuilibrator); MetaCyc RXN-10647
beta-Carotene => 4 H+ + beta,chi-carotene
  RXN-10648.c, rxn21001; MetaCyc RXN-10648; not balanced as written (CI:4)
beta,chi-carotene => 4 H+ + chi,chi-carotene
  RXN-10649.c, rxn21002; MetaCyc RXN-10649; not balanced as written (CI:4)
H2O + chi,chi-carotene <=> 2 H+ + 18-hydroxy-chi,chi-carotene
  RXN-10650.c, rxn21004; dG'0 2.0 +/- 0.4 kcal/mol (eQuilibrator); MetaCyc RXN-10650; not balanced as written (CI:2)
H2O + 18-hydroxy-chi,chi-carotene => 5 H+ + chi,chi-caroten-18-oate
  RXN-10651.c, rxn21005; MetaCyc RXN-10651; not balanced as written (CI:4)
H2O + chi,chi-caroten-18-oate <=> 2 H+ + 18'-hydroxy-chi,chi-caroten-18-oate
  RXN-10652.c, rxn21006; dG'0 2.0 +/- 0.4 kcal/mol (eQuilibrator); MetaCyc RXN-10652; not balanced as written (CI:2)
H2O + 18'-hydroxy-chi,chi-caroten-18-oate => 5 H+ + chi,chi-caroten-18,18'-dioate
  RXN-10653.c, rxn21007; MetaCyc RXN-10653; not balanced as written (CI:4)
CoA + Apo-AsbD-Proteins <=> Adenosine 3-5-bisphosphate + H+ + Holo-AsbD-Proteins
  RXN-10674.c, rxn21032; MetaCyc RXN-10674
ATP + H+ + Protocatechuate <=> PPi + 3,4-dihydroxybenzoate-adenylate
  RXN-10675.c, rxn21033; MetaCyc RXN-10675; Rhea 62468, 62469, 62470, 62471
3,4-dihydroxybenzoate-adenylate + Holo-AsbD-Proteins <=> AMP + H+ + 34-DHB-AsbD-Proteins
  RXN-10676.c, rxn21034; MetaCyc RXN-10676
34-DHB-AsbD-Proteins + N-citryl-spermidine <=> H+ + 3,4-dihydroxybenzoate-spermidine-citrate + Holo-AsbD-Proteins
  RXN-10677.c, rxn21035; MetaCyc RXN-10677
ATP + Spermidine + 3,4-dihydroxybenzoate-spermidine-citrate <=> PPi + AMP + H+ + N1-(3,4-dihydroxybenzoyl)-N8,N'8-citryl-bis(spermidine)
  RXN-10678.c, rxn21036; dG'0 -7.4 +/- 0.5 kcal/mol (eQuilibrator); MetaCyc RXN-10678; Rhea 63816, 63817, 63818, 63819
34-DHB-AsbD-Proteins + N1-(3,4-dihydroxybenzoyl)-N8,N'8-citryl-bis(spermidine) <=> H2O + petrobactin
  RXN-10679.c, rxn21037; MetaCyc RXN-10679; not balanced as written (MI:C:-14/H:-25/N:-3/O:-7/P:-1/R:-2/S:-1|CI:-1)
ATP + Citrate + Spermidine <=> PPi + AMP + H+ + N-citryl-spermidine
  RXN-10680.c, rxn21038; dG'0 -5.2 +/- 0.7 kcal/mol (eQuilibrator); MetaCyc RXN-10680; Rhea 63808, 63809, 63810, 63811
ATP + Spermidine + N-citryl-spermidine <=> PPi + AMP + H+ + N8,N'8-citryl-bis(spermidine)
  RXN-10681.c, rxn21039; dG'0 -9.8 +/- 0.5 kcal/mol (eQuilibrator); MetaCyc RXN-10681; Rhea 63812, 63813, 63814, 63815
34-DHB-AsbD-Proteins + N8,N'8-citryl-bis(spermidine) <=> H+ + N1-(3,4-dihydroxybenzoyl)-N8,N'8-citryl-bis(spermidine) + Holo-AsbD-Proteins
  RXN-10682.c, rxn21040; MetaCyc RXN-10682
CPD-10359 + CPD-10414 <=> 2 H+ + PA-N
  RXN-10691.c, rxn21046; MetaCyc RXN-10691; not balanced as written (MI:H:2/R:-2|CI:2)
CPD-11512 <=> CPD-10359
  RXN-10692.c, rxn21050; MetaCyc RXN-10692; not balanced as written (MI:O:-1)
3 H+ + Anthocyanidins <=> CPD-10414
  RXN-10693.c, rxn21053; MetaCyc RXN-10693; not balanced as written (MI:O:1|CI:-4)
NADPH + H+ + Ferulaldehyde => NADP + dihydroconiferyl aldehyde
  RXN-10709.c, rxn21074; dG'0 -13.9 +/- 0.4 kcal/mol (eQuilibrator); MetaCyc RXN-10709
NADPH + H+ + dihydroconiferyl aldehyde <=> NADP + Dihydroconiferyl alcohol
  RXN-10710.c, rxn21075; dG'0 -6.9 +/- 0.3 kcal/mol (eQuilibrator); MetaCyc RXN-10710
2-Aminomuconate semialdehyde => H2O + H+ + Picolinic acid
  RXN-10723.c, rxn21080; MetaCyc RXN-10723
H2O + Lecithin <=> 2-Acylglycero-Phosphocholines + Fatty-Acid-Anions
  phosphatidylserine-specific phospholipase A1 activity, rxn21083; MetaCyc RXN-10728
aloenin => hexaketide pyrone + D-Glucose
  RXN-10729.c, rxn21084; MetaCyc RXN-10729; not balanced as written (MI:C:1/H:1/O:-1|CI:1)
heptaketide pyrone => H+ + heptaketide pyrone intermediate
  RXN-10730.c, rxn21085; MetaCyc RXN-10730
H+ + heptaketide pyrone intermediate => CO2 + 2-acetonyl-7-hydroxy-5-methylchromone
  RXN-10731.c, rxn21086; MetaCyc RXN-10731
2-acetonyl-7-hydroxy-5-methylchromone + D-Glucose <=> H2O + Aloesin
  RXN-10732.c, rxn21087; dG'0 -11.5 +/- 0.5 kcal/mol (eQuilibrator); MetaCyc RXN-10732
7 H+ + 8 Malonyl-CoA => H2O + 8 CoA + 8 CO2 + SEK4b
  RXN-10735.c, rxn21090; MetaCyc RXN-10735
Arsenate + Red-Thioredoxin <=> Arsenite + Ox-Thioredoxin
  arsenate reductase (thioredoxin), rxn21091; MetaCyc RXN-10737; also called arsenate reductase (thioredoxin) activity; not balanced as written (MI:H:-1/O:-1|CI:1)
NADH + H+ + HMF <=> NAD + 2,5-Di(hydroxymethyl)furan
  hydroxymethylfurfural reductase (NADH) activity, rxn21092; dG'0 -6.9 +/- 0.3 kcal/mol (eQuilibrator); KEGG R10218; MetaCyc RXN-10738
NADPH + H+ + HMF <=> NADP + 2,5-Di(hydroxymethyl)furan
  hydroxymethylfurfural reductase (NADPH) activity, rxn21093; dG'0 -6.9 +/- 0.3 kcal/mol (eQuilibrator); MetaCyc RXN-10739, RXN-22963
Chrysarobin => SEK4
  RXN-10748.c, rxn21098; MetaCyc RXN-10748; not balanced as written (MI:C:-1/H:-1/O:-4|CI:1)
O2 + 2 H+ + ms2i6A <=> H2O + 2-methylthio-cis-ribozeatin
  tRNA-(2-methylthio-N-6-(cis-hydroxy)isopentenyl adenosine)-hydroxylase activity, rxn21099; MetaCyc RXN-10751; also called 2-methylthio-cis-ribozeatin hydroxylase activity; tRNA-(2-methylthio-N-6-(cis-hydroxy)isopentenyladenosine)-hydroxylase activity; tRNA-(ms2io6A)-hydroxylase activity; not balanced as written (CI:-2)
Chrysarobin => SEK4b
  RXN-10753.c, rxn21100; MetaCyc RXN-10753; not balanced as written (MI:C:-1/H:-1/O:-4|CI:1)
Chrysarobin => Aloin
  RXN-10754.c, rxn21101; MetaCyc RXN-10754; not balanced as written (MI:C:6/H:10/O:6)
UDP-galactose + N-Glycans <=> UDP + Galactose-beta-13-N-glycans
  UDP-galactose:N-glycan beta-1,3-galactosyltransferase activity, rxn21106; MetaCyc RXN-10762; not balanced as written (MI:C:-12/H:-19/N:-3/O:-6/R:-2|CI:-2)
beta-D-Glucose + Hymecromone => H2O + 4-methylumbelliferyl glucoside
  RXN-10769.c, rxn21109; dG'0 -13.8 +/- 0.4 kcal/mol (eQuilibrator); MetaCyc RXN-10769
H2O + Gentiobiose <=> 2 beta-D-Glucose
  RXN-10772.c, rxn21111; dG'0 -1.8 +/- 0.5 kcal/mol (openTECR); MetaCyc RXN-10772
L-Cysteine + 5-Hydroxyindoleacetaldehyde => H2O + 5-hydroxyindole thiazolidine carboxylate
  RXN-10779.c, rxn21115; MetaCyc RXN-10779; not balanced as written (MI:-:1/H:-1|CI:-1)
beta-D-Glucose + Esculetin => H2O + Esculin
  RXN-10783.c, rxn21119; dG'0 -13.9 +/- 0.4 kcal/mol (eQuilibrator); MetaCyc RXN-10783
Phosphate + GDP-glucose <=> GDP + H+ + Glucose-1-P
  RXN-10786.c, rxn21122; MetaCyc RXN-10786
Quercetin + UDP-GLUCOSE => UDP + 2 H+ + Isotrifoliin
  RXN-10787.c, rxn21123; MetaCyc RXN-10787
Quercetin + UDP-GLUCOSE <=> UDP + 2 H+ + quercetin 4'-O-glucoside
  RXN-10788.c, rxn21124; MetaCyc RXN-10788
Acetyl-CoA + 4 H+ + 5 Malonyl-CoA => H2O + 6 CoA + 5 CO2 + hexaketide pyrone
  RXN-10794.c, rxn21128; MetaCyc RXN-10794
Acetyl-CoA + 3 H+ + 5 Malonyl-CoA <=> O2 + 6 CoA + 6 CO2 + 1,8-Dihydroxy-3-methylnaphthalene
  RXN-10796.c, rxn21129; MetaCyc RXN-10796; not balanced as written (CI:2)
1,8-Dihydroxy-3-methylnaphthalene => Plumbagin
  RXN-10797.c, rxn21130; MetaCyc RXN-10797; not balanced as written (MI:H:-2/O:1)
H2O + L-1-PHOSPHATIDYL-GLYCEROL <=> H+ + Glycerol-3-phosphate + 1,2-Diacyl-sn-glycerol
  phosphatidylglycerol phospholipase C activity, rxn21131; MetaCyc RXN-10807
H2O + CoA => Adenosine 3-5-bisphosphate + 2 H+ + Phosphopantetheine
  RXN-10811.c, rxn21132; KEGG R10747; MetaCyc RXN-10811; BiGG ACPS, ACPSm, COAHLp; Rhea 64988, 64989, 64990, 64991; also called AcylCarrierProteinSynthase; CoA hydrolase; CoA nucleotidohydrolase; acyl carrier protein synthase; obsolete duplicate of rxn09532, rxn30361
Phenylpyruvate + Donor-H2 <=> PLCT + Acceptor
  phenylpyruvate reductase, rxn21135; MetaCyc RXN-10816; not balanced as written (CPDFORMERROR)
H2O + 3-sulfopropaldehyde + NAD-P-OR-NOP <=> 2 H+ + 3-sulfopropanoate + NADH-P-OR-NOP
  3-sulfopropanal dehydrogenase, rxn21137; MetaCyc RXN-10823
L-Malate + Caffeoyl-CoA <=> CoA + Phaseolic acid
  RXN-10825.c, rxn21141; dG'0 -2.0 +/- 0.7 kcal/mol (eQuilibrator); MetaCyc RXN-10825
2-phosphono-formylglycerate <=> H2O + Carboxyphosphonoenolpyruvate
  RXN-10826.c, rxn21142; MetaCyc RXN-10826
phosphinomethylisomalate => CO2 + H+ + 4-(Hydroxyphosphinyl)-2-oxobutyric acid
  RXN-10831.c, rxn21144; MetaCyc RXN-10831; not balanced as written (CI:2)
H2O + 3-Phosphoglycerate + Phosphonoformyl-CMP <=> Phosphate + CMP + H+ + 2-phosphono-formylglycerate
  RXN-10833.c, rxn21146; MetaCyc RXN-10833
H2O + H+ + Formylphosphonate + Acceptor <=> Foscarnet + Donor-H2
  RXN-10835.c, rxn21147; MetaCyc RXN-10835; not balanced as written (CPDFORMERROR)
Hydroxymethylphosphonate + Donor-H2 <=> 5 H+ + Formylphosphonate + Acceptor
  RXN-10836.c, rxn21148; MetaCyc RXN-10836; not balanced as written (CPDFORMERROR)
2 L-Alanine + N-Adpt <=> 2 H2O + N-acetyl-demethyl-PTT
  RXN-10838.c, rxn21149; MetaCyc RXN-10838
Methylcobalamin + N-acetyl-demethyl-PTT => H+ + Vitamin B12r + N-acetyl-PTT
  RXN-10839.c, rxn21150; MetaCyc RXN-10839; not balanced as written (CI:1)
4',4-dihydroxy-2-methoxychalcone => 2'-O-Methyllicodione
  RXN-10848.c, rxn21155; MetaCyc RXN-10848; not balanced as written (MI:H:1/O:-1|CI:1)
H2S + GS3G => 2 H+ + 2 S-Sulfanylglutathione
  RXN-10851.c, rxn21156; MetaCyc RXN-10851; not balanced as written (CI:-2)
H2O + Tetrathionate => Sulfate + H+ + S + H2S2O3
  RXN-10852.c, rxn21157; MetaCyc RXN-10852; Rhea 13541, 13542, 13543, 13544
Strictosidine => 2 H2O + CO2 + Strictosamide
  RXN-10859.c, rxn21164; MetaCyc RXN-10859; not balanced as written (MI:H:-1/O:3|CI:-1)
H+ + beta-D-Glucose + BE 13793C <=> H2O + ED 110
  RXN-10860.c, rxn21165; MetaCyc RXN-10860
Camptothecin => Strictosamide
  RXN-10864.c, rxn21166; MetaCyc RXN-10864; not balanced as written (MI:C:-6/H:-14/O:-4)
3-phosphoadenylylsulfate + (22R,23R)-28-homobrassinolide <=> Adenosine 3-5-bisphosphate + 28-Homobrassinosteroid-Sulfates
  RXN-10868.c, rxn21167; MetaCyc RXN-10868; not balanced as written (MI:H:-4/O:-3/R:4/S:-1)
3-phosphoadenylylsulfate + (22R,23R)-28-homobrassinolide <=> Adenosine 3-5-bisphosphate + H+ + (22R,23R)-28-homobrassinolide-22-sulfate
  RXN-10869.c, rxn21168; MetaCyc RXN-10869
2-Oxoglutarate + 3-O-methyldopa <=> L-Glutamate + 3-methoxy-4-hydroxyphenylpyruvate
  3-O-methyl-dopa transaminase, rxn21169; dG'0 -1.6 +/- 0.5 kcal/mol (eQuilibrator); MetaCyc RXN-10871
NADH + H+ + 3-methoxy-4-hydroxyphenylpyruvate <=> NAD + 3-methoxy-4-hydroxyphenyllactate
  3-methoxy 4-hydroxyphenylpyruvate reductase, rxn21170; dG'0 -6.4 +/- 0.3 kcal/mol (eQuilibrator); MetaCyc RXN-10872
3-phosphoadenylylsulfate + (22R,23R)-28-homocastasterone <=> Adenosine 3-5-bisphosphate + H+ + (22R,23R)-28-homocastasterone-22-O-sulfate
  RXN-10874.c, rxn21172; MetaCyc RXN-10874
3-phosphoadenylylsulfate + Brassinolide <=> Adenosine 3-5-bisphosphate + Brassinolide-Sulfates
  RXN-10875.c, rxn21173; MetaCyc RXN-10875; not balanced as written (MI:H:-4/O:-3/R:4/S:-1)
3-phosphoadenylylsulfate + Castasterone <=> Adenosine 3-5-bisphosphate + Castasterone-Sulfates
  RXN-10876.c, rxn21174; MetaCyc RXN-10876; not balanced as written (MI:H:-4/O:-3/R:4/S:-1)
Homovanillate => 3-methoxy-4-hydroxyphenylpyruvate
  homovanillate synthase, rxn21175; MetaCyc RXN-10877; not balanced as written (MI:C:-1/O:-1)
3-phosphoadenylylsulfate + 24-epi-Brassinolide <=> Adenosine 3-5-bisphosphate + 24-Epibrassinolide-Sulfates
  RXN-10878.c, rxn21176; MetaCyc RXN-10878; not balanced as written (MI:H:-4/O:-3/R:4/S:-1)
3-phosphoadenylylsulfate + 24-epicathasterone <=> Adenosine 3-5-bisphosphate + 24-Epicathasterone-Sulfates
  RXN-10879.c, rxn21177; MetaCyc RXN-10879; not balanced as written (MI:H:-2/O:-3/R:2/S:-1)
3-phosphoadenylylsulfate + 24-epicathasterone <=> Adenosine 3-5-bisphosphate + H+ + 24-epicathasterone-22-O-sulfate
  RXN-10880.c, rxn21178; MetaCyc RXN-10880
O2 + Protocatechuate => H+ + 2-hydroxy-5-carboxymuconate-6-semialdehyde
  protocatechuate 2,3-dioxygenase, rxn21189; MetaCyc RXN-10882
H+ + 2-hydroxy-5-carboxymuconate-6-semialdehyde => CO2 + 2-Hydroxymuconic semialdehyde
  5-carboxy-2-hydroxymuconate-6-semialdehyde decarboxylase, rxn21190; MetaCyc RXN-10883
H2O + 4-Carboxy-2-hydroxy-6-methoxy-6-oxohexa-2,4-dienoate => H+ + Methanol + CPD-185
  RXN-10893.c, rxn21198; MetaCyc RXN-10893
NADH + O2 + H+ + 5,5'-Dehydrodivanillate => H2O + NAD + Formaldehyde + 2,2',3-Trihydroxy-3'-methoxy-5,5'-dicarboxybiphenyl
  5,5'-dehydrodivanillate O-demethylase, rxn21200; MetaCyc RXN-10894; Rhea 57008, 57009, 57010, 57011
H2O + 4-[2-(5-Carboxy-2-hydroxy-3-methoxyphenyl)-2-oxoethylidene]-2-hydroxy-2-pentenedioate => H+ + 5-Carboxyvanillic acid + 4-carboxy-2-hydroxypenta-2,4-dienoate
  OH-DDVA hydrolase, rxn21201; dG'0 -11.8 +/- 0.6 kcal/mol (eQuilibrator); MetaCyc RXN-10896
NAD + (-)-(alphaS,betaR)-GGE <=> NADH + H+ + (-)-(betaR)-MPHPV
  RXN-10898.c, rxn21202; dG'0 6.3 +/- 0.3 kcal/mol (eQuilibrator); MetaCyc RXN-10898
NAD + (+)-(alphaR,betaS)-GGE <=> NADH + H+ + (+)-(betaS)-MPHPV
  RXN-10899.c, rxn21203; dG'0 6.3 +/- 0.3 kcal/mol (eQuilibrator); MetaCyc RXN-10899
NAD + (-)-(alphaR,betaR)-GGE <=> NADH + H+ + (-)-(betaR)-MPHPV
  RXN-10900.c, rxn21204; dG'0 6.3 +/- 0.3 kcal/mol (eQuilibrator); MetaCyc RXN-10900
NAD + (+)-(alphaS,betaS)-GGE <=> NADH + H+ + (+)-(betaS)-MPHPV
  RXN-10901.c, rxn21205; dG'0 6.3 +/- 0.3 kcal/mol (eQuilibrator); MetaCyc RXN-10901
GSH + (+)-(betaS)-MPHPV <=> Guaiacol + GS-HPV I
  RXN-10902.c, rxn21206; dG'0 9.5 +/- 0.6 kcal/mol (eQuilibrator); MetaCyc RXN-10902
GSH + (-)-(betaR)-MPHPV <=> Guaiacol + GS-HPV I
  RXN-10903.c, rxn21207; dG'0 9.5 +/- 0.6 kcal/mol (eQuilibrator); MetaCyc RXN-10903
GSH + (-)-(betaR)-MPHPV <=> Guaiacol + GS-HPV I
  RXN-10903.e, rxn21208; dG'0 9.5 +/- 0.6 kcal/mol (eQuilibrator); MetaCyc RXN-10903; obsolete duplicate of rxn21207
GSH + GS-HPV I <=> Oxidized glutathione + HPV
  RXN-10904.c, rxn21209; dG'0 -5.0 +/- 0.6 kcal/mol (eQuilibrator); MetaCyc RXN-10904, RXN-10905
2 2-imino-3-(indol-3-yl)propanoate <=> NH3 + 3 H+ + chromopyrrolate
  RXN-10923.c, rxn21219; MetaCyc RXN-10923; not balanced as written (CI:2)
3 NADH + 2 O2 + 3 H+ + chromopyrrolate => 3 H2O + 3 NAD + 2 CO2 + K-252c
  RXN-10924.c, rxn21220; MetaCyc RXN-10924; not balanced as written (CI:2)
dTDP-rhamnose + K-252c <=> H+ + dTDP + K-252d
  RXN-10925.c, rxn21221; dG'0 -4.0 +/- 0.7 kcal/mol (eQuilibrator); MetaCyc RXN-10925
K-252c + TDP-2-deoxy-5-keto-dihydrostreptose <=> H+ + dTDP + 2-deoxy-5-keto-dihydrostreptosyl-K252c
  RXN-10926.c, rxn21222; dG'0 -3.2 +/- 0.7 kcal/mol (eQuilibrator); MetaCyc RXN-10926
2-deoxy-5-keto-dihydrostreptosyl-K252c <=> 2 H+ + K-252b
  RXN-10927.c, rxn21223; MetaCyc RXN-10927; not balanced as written (CI:2)
K-252b + Methylated-methyl-acceptors <=> K-252a + Demethylated-methyl-acceptors
  RXN-10928.c, rxn21224; MetaCyc RXN-10928; not balanced as written (CI:1)
S-Adenosyl-L-methionine + 3'-O-demethyl-4'-N-demethyl-staurosporine <=> S-Adenosyl-homocysteine + H+ + 3'-Demethylstaurosporine
  RXN-10929.c, rxn21226; MetaCyc RXN-10929
holyrine B => H2O + 3'-O-demethyl-4'-N-demethyl-staurosporine
  RXN-10930.c, rxn21227; MetaCyc RXN-10930
dTDP-L-ristosamine + K-252c <=> H+ + dTDP + holyrine A
  RXN-10931.c, rxn21228; dG'0 -4.8 +/- 0.7 kcal/mol (eQuilibrator); MetaCyc RXN-10931
O2 + 2 H+ + holyrine A => H2O + holyrine B
  RXN-10932.c, rxn21229; MetaCyc RXN-10932; not balanced as written (CI:-2)
Inositol 3-phosphate + CDP-2,3-bis-O-(geranylgeranyl)-sn-glycerol <=> CMP + H+ + AIP
  archaetidylinositol phosphate synthase, rxn21230; MetaCyc RXN-10933
Inositol 3-phosphate + CDP-2,3-bis-O-(geranylgeranyl)-sn-glycerol <=> CMP + H+ + AIP
  archaetidylinositol phosphate synthase, rxn21231; MetaCyc RXN-10933; obsolete duplicate of rxn21230
H2O + AIP => Phosphate + AI
  archaetidylinositol phosphate phosphatase, rxn21232; dG'0 -4.4 +/- 0.4 kcal/mol (eQuilibrator); MetaCyc RXN-10934
H2O + AIP => Phosphate + AI
  archaetidylinositol phosphate phosphatase, rxn21233; dG'0 -4.4 +/- 0.4 kcal/mol (eQuilibrator); MetaCyc RXN-10934; obsolete duplicate of rxn21232
H+ + archaetidylserine => CO2 + archaetidylethanolamine
  archaetidylserine decarboxylase, rxn21234; MetaCyc RXN-10935; Rhea 51488, 51489, 51490, 51491
Inositol 1,3,4,6-tetrakisphosphate <=> Inositol 1,3,4,5-tetrakisphosphate
  inositol tetraphosphate phosphomutase, rxn21257; dG'0 -0.0 +/- 0.0 kcal/mol (eQuilibrator); MetaCyc RXN-10956
NADPH + Dehydroascorbate <=> NADP + L-Ascorbate
  dehydroascorbate reductase, rxn21280; MetaCyc RXN-10980
L-Ascorbate + H+ + Acceptor <=> Ascorbate radical + Donor-H2
  ascorbate oxidase, rxn21281; MetaCyc RXN-10981; not balanced as written (CPDFORMERROR)
ATP + Inositol 3-phosphate <=> ADP + H+ + 1D-myo-inositol (3,6)-bisphosphate
  RXN-10982.c, rxn21282; dG'0 -2.6 +/- 0.4 kcal/mol (eQuilibrator); MetaCyc RXN-10982
ATP + 1D-myo-inositol (3,6)-bisphosphate <=> ADP + H+ + 1D-myo-inositol (3,4,6)-trisphosphate
  RXN-10983.c, rxn21283; dG'0 -4.2 +/- 0.4 kcal/mol (eQuilibrator); MetaCyc RXN-10983
ATP + 1D-myo-inositol (3,4,6)-trisphosphate <=> ADP + H+ + Inositol 1,3,4,6-tetrakisphosphate
  RXN-10984.c, rxn21284; dG'0 -5.7 +/- 0.4 kcal/mol (eQuilibrator); MetaCyc RXN-10984; Rhea 70287, 70288, 70289, 70290
H2O + Acrylyl-CoA => CoA + H+ + Acrylate
  RXN-10985.c, rxn21285; dG'0 -7.0 +/- 0.4 kcal/mol (eQuilibrator); MetaCyc RXN-10985
2 H2O + Acrylyl-CoA => CoA + H+ + Hydracrylic acid
  RXN-10986.c, rxn21286; MetaCyc RXN-10986
7 H2O + Vibriobactin => H+ + 2 L-Threonine + 3 2,3-Dihydroxybenzoate + Bis(3-aminopropyl)amine
  RXN-10988.c, rxn21287; MetaCyc RXN-10988
L-Threonine + 2,3-dihydroxybenzoate-VibB + VibF <=> 2 H2O + dihydroxyphenyl-5-methyloxazoline-VibF + VibB
  RXN-10989.c, rxn21288; MetaCyc RXN-10989; not balanced as written (MI:C:-8/H:-15/N:-1/O:-5/P:-1/R:1/S:-1|CI:3)
Bis(3-aminopropyl)amine + 2,3-dihydroxybenzoate-VibB <=> H2O + DHB-NSPD + VibB
  RXN-10990.c, rxn21289; MetaCyc RXN-10990; not balanced as written (MI:C:-8/H:-13/N:-1/O:-4/P:-1/R:1/S:-1|CI:3)
(2,3-Dihydroxybenzoyl)adenylate + VibB <=> AMP + 2,3-dihydroxybenzoate-VibB
  RXN-10991.c, rxn21290; MetaCyc RXN-10991; not balanced as written (MI:C:8/H:14/N:1/O:5/P:1/R:-1/S:1|CI:-4)
dihydroxyphenyl-5-methyloxazoline-VibF + DHB-NSPD <=> H+ + DHP-mOx-NS-DHB + VibF
  RXN-10992.c, rxn21291; MetaCyc RXN-10992
dihydroxyphenyl-5-methyloxazoline-VibF + DHP-mOx-NS-DHB <=> H+ + Vibriobactin + VibF
  RXN-10993.c, rxn21292; MetaCyc RXN-10993
CoA + VC0771-MONOMER <=> Adenosine 3-5-bisphosphate + CPLX-7944
  RXN-10994.c, rxn21293; MetaCyc RXN-10994; not balanced as written (CPDFORMERROR)
O2 + H+ + Cadaverine => H2O + 1-amino-5-hydroxyaminopentane
  RXN-10995.c, rxn21294; MetaCyc RXN-10995; not balanced as written (CI:-2)
Succinyl-CoA + 1-amino-5-hydroxyaminopentane <=> CoA + 3-[(5-aminopentyl)hydroxycarbamoyl] propanoate
  RXN-10996.c, rxn21295; MetaCyc RXN-10996
ATP + 3 3-[(5-aminopentyl)hydroxycarbamoyl] propanoate <=> H2O + PPi + AMP + H+ + deferrioxamine G
  RXN-10997.c, rxn21296; MetaCyc RXN-10997
Acetyl-CoA + 1-amino-5-hydroxyaminopentane <=> CoA + N-(5-aminopentyl)-N-hydroxyacetamide
  RXN-10999.c, rxn21298; MetaCyc RXN-10999
ATP + 3 3-[(5-aminopentyl)hydroxycarbamoyl] propanoate <=> H2O + ADP + Phosphate + H+ + deferrioxamine G
  RXN-11000.c, rxn21300; MetaCyc RXN-11000
ATP + 2 3-[(5-aminopentyl)hydroxycarbamoyl] propanoate + N-(5-aminopentyl)-N-hydroxyacetamide <=> H2O + PPi + AMP + H+ + Deferoxamine
  RXN-11001.c, rxn21301; MetaCyc RXN-11001
13'-OH-alpha-tocopherol => 5'-alpha-CMBHC
  RXN-11004.c, rxn21304; MetaCyc RXN-11004; not balanced as written (MI:C:-10/H:-23/O:1|CI:-1)
5'-alpha-CMBHC => alpha-CEHC
  RXN-11005.c, rxn21305; MetaCyc RXN-11005; not balanced as written (MI:C:-3/H:-6)
O2 + H+ + Putrescine => H2O + N-hydroxyputrescine
  RXN-11006.c, rxn21306; MetaCyc RXN-11006; not balanced as written (CI:-2)
Succinyl-CoA + N-hydroxyputrescine <=> CoA + N-hydroxy-N-succinyl-putrescine
  RXN-11007.c, rxn21307; MetaCyc RXN-11007
ATP + 2 N-hydroxy-N-succinyl-putrescine <=> PPi + AMP + H+ + pre-putrebactin
  RXN-11008.c, rxn21308; dG'0 -8.6 +/- 0.5 kcal/mol (eQuilibrator); MetaCyc RXN-11008
ATP + pre-putrebactin => PPi + AMP + H+ + putrebactin
  RXN-11009.c, rxn21309; MetaCyc RXN-11009
NADPH + O2 + H+ + N-hydroxy-N-succinyl-putrescine => H2O + NADP + 3-[4-amino-3-hydroxybutyl]-hydroxy-carbamoyl-propanoate
  RXN-11010.c, rxn21310; MetaCyc RXN-11010
ATP + 2 3-[4-amino-3-hydroxybutyl]-hydroxy-carbamoyl-propanoate <=> PPi + AMP + H+ + pre-alcaligin
  RXN-11011.c, rxn21311; dG'0 -8.6 +/- 0.5 kcal/mol (eQuilibrator); MetaCyc RXN-11011
ATP + pre-alcaligin => PPi + AMP + H+ + alcaligin
  RXN-11012.c, rxn21312; MetaCyc RXN-11012
ATP + pre-bisucaberin => PPi + AMP + H+ + bisucaberin
  RXN-11013.c, rxn21313; MetaCyc RXN-11013
ATP + 2 3-[(5-aminopentyl)hydroxycarbamoyl] propanoate <=> PPi + AMP + H+ + pre-bisucaberin
  RXN-11014.c, rxn21314; dG'0 -8.6 +/- 0.5 kcal/mol (eQuilibrator); MetaCyc RXN-11014
H2O + 1-O-(2-acetamido-2-deoxy-alpha-D-glucopyranosyl)-D-myo-inositol-3-phosphate => Phosphate + 1-O-[2-(Acetylamino)-2-deoxy-alpha-D-glucopyranosyl]-D-myo-Inositol
  mycothiol glycosyltransferase, rxn21315; dG'0 -5.2 +/- 0.4 kcal/mol (eQuilibrator); MetaCyc RXN-11015